# C7x-C7x:O7x+*-*+O7x:C1y+O6a-C1y+O6a; O1a-O7x:*-C7x:C1c-C1y; O7x-O1a:C7x-*:C1y-C1y
KEGG reaction class RC03286 (atom-type changes at the reaction centre, the different atoms and the matched atoms)

Substrate-product pairs
- D-Galactaro-1,5-lactone / D-Galactaro-1,4-lactone

Reactions
- D-Galactaro-1,5-lactone <=> D-Galactaro-1,4-lactone (R10846)

Pathways
- Ascorbate and aldarate metabolism (rn00053)
- Metabolic pathways (rn01100)

Orthologs
- D-galactarolactone isomerase [EC:5.4.1.4] (K18982)
